Ergothioneine biosynthesis in Neurospora crassa (strain ATCC 24698 / 74-OR23-1A / CBS 708.71 / DSM 1257 / FGSC 987)

Class: Amino-acid biosynthesis

Member: Ergothioneine biosynthesis protein 1, gene egt-1, UniProt Q7RX33, EC 2.1.1.44, 1.21.3.10
  L-histidine + 3 S-adenosyl-L-methionine = hercynine + 3 S-adenosyl-L-homocysteine + 3 H(+) [RHEA:38471] PMID:5484456
  hercynine + L-cysteine + O2 = S-(hercyn-2-yl)-L-cysteine S-oxide + H2O [RHEA:42704] PMID:25275953, PMID:4276459
  Cofactors: Fe(2+)
  Location: Cytoplasm. Nucleus
  Function: Catalyzes the SAM-dependent triple methylation of the alpha-amino group of histidine to form hercynine and subsequent conjugation with cysteine and oxygen to form hercynylcysteine sulfoxide, the first two steps in the biosynthesis pathway of ergothioneine (PubMed:22209968, PubMed:36779837). Ergothioneine is an unusual thio-histidine betaine amino acid that acts as an antioxidant against peroxide in conidia and contributes to conidial longevity (PubMed:22209968, PubMed:25446508).
  Evidence for the pathway: experimental (PMID:22209968)
Member: Hercynylcysteine sulfoxide lyase, gene egt-2, UniProt A7UX13, EC 4.4.1.36
  S-(hercyn-2-yl)-L-cysteine S-oxide + AH2 + H(+) => ergothioneine + pyruvate + A + NH4(+) [RHEA:42688] PMID:25275953, PMID:29503207
  S-(hercyn-2-yl)-L-cysteine S-oxide + H2O => 2-sulfenohercynine + pyruvate + NH4(+) [RHEA:52780]
  Cofactors: pyridoxal 5'-phosphate
  Location: Cytoplasm. Nucleus
  Evidence for the pathway: experimental (PMID:25275953)
